Phenylpyruvate
KEGG compound C00166
Also called: Phenylpyruvic acid; alpha-Ketohydrocinnamic acid; keto-Phenylpyruvate; 3-Phenyl-2-oxopropanoate; 2-Oxo-3-phenylpropanoate

Properties:
  Formula: C9H8O3
  Exact mass: 164.0473
  Mol weight: 164.16

Reactions:
  L-Phenylalanine + H2O + NAD+ <=> Phenylpyruvate + Ammonia + NADH + H+ (R00688, EC 1.4.1.20)
  L-Phenylalanine + H2O + Oxygen <=> Phenylpyruvate + Ammonia + Hydrogen peroxide (R00689, EC 1.4.3.2)
  L-Phenylalanine + Pyruvate <=> Phenylpyruvate + L-Alanine (R00692, EC 2.6.1.58)
  L-Phenylalanine + 2-Oxoglutarate <=> Phenylpyruvate + L-Glutamate (R00694, EC 2.6.1.1, 2.6.1.5)
  L-Aspartate + Phenylpyruvate <=> Oxaloacetate + L-Phenylalanine (R00695, EC 2.6.1.70)
  Phenyllactate + NAD+ <=> Phenylpyruvate + NADH + H+ (R01370, EC 1.1.1.110, 1.1.1.237)
  Phenyllactate + NADP+ <=> Phenylpyruvate + NADPH + H+ (R01371, EC 1.1.1.237)
  Phenylpyruvate + Oxygen <=> 2-Hydroxyphenylacetate + CO2 (R01372, EC 1.13.11.27)
  Prephenate <=> Phenylpyruvate + H2O + CO2 (R01373, EC 4.2.1.51, 4.2.1.91)
  D-Phenylalanine + H2O + Quinone <=> Phenylpyruvate + Ammonia + Hydroquinone (R01374, EC 1.4.5.1)
  L-Glutamine + Phenylpyruvate <=> 2-Oxoglutaramate + L-Phenylalanine (R01375, EC 2.6.1.64)
  L-Tryptophan + Phenylpyruvate <=> Indolepyruvate + L-Phenylalanine (R01376, EC 2.6.1.28)
  Phenylpyruvate <=> Phenylacetaldehyde + CO2 (R01377, EC 4.1.1.43, 4.1.1.-)
  Phenylpyruvate <=> 2-Hydroxy-3-phenylpropenoate (R01378, EC 5.3.2.1)
  D-Phenylalanine + 2-Oxoglutarate <=> Phenylpyruvate + D-Glutamate (R01582, EC 2.6.1.21)
  S-Adenosyl-L-methionine + Phenylpyruvate <=> S-Adenosyl-L-homocysteine + (3S)-2-Oxo-3-phenylbutanoate (R10431, EC 2.1.1.281)
  L-Phenylalanine + 2-Oxo acid <=> Phenylpyruvate + L-Amino acid (R10499, EC 2.6.1.-)
  Phenylpyruvate + Acetyl-CoA + H2O <=> 2-Benzylmalic acid + CoA (R10500, EC 2.3.3.-)
  3-[(1R,2S,5R,6S)-5-Hydroxy-7-oxabicyclo[4.1.0]heptan-2-yl]-2-oxopropanoate + L-Phenylalanine <=> L-Dihydroanticapsin + Phenylpyruvate (R11068)
  2-Polyprenylphenol + Prephenate + Acceptor <=> 2-Polyprenyl-6-hydroxyphenol + Phenylpyruvate + CO2 + Reduced acceptor (R13439, EC 1.97.1.15)
  2-Polyprenyl-6-methoxyphenol + Prephenate + Acceptor <=> 2-Methoxy-6-all-trans-polyprenyl-1,4-benzoquinol + Phenylpyruvate + CO2 + Reduced acceptor (R13440, EC 1.97.1.15)
  5-Methoxy-2-methyl-3-(all-trans-polyprenyl)benzene-1,4-diol + Prephenate + Acceptor <=> 3-Demethylubiquinol + Phenylpyruvate + CO2 + Reduced acceptor (R13441, EC 1.97.1.15)
  2 ATP + 2 Phenylpyruvate <=> 2 AMP + 2 Diphosphate + Polyporic acid (R13509, EC 6.4.1.11)
  ATP + Phenylpyruvate + Peptidyl-carrier protein <=> AMP + Diphosphate + 3-Pheny-2-oxopropanoyl-[pcp] (R13510, EC 6.4.1.11)
  ATP + Phenylpyruvate + 3-Pheny-2-oxopropanoyl-[pcp] <=> AMP + Diphosphate + Polyporic acid + Peptidyl-carrier protein (R13511, EC 6.4.1.11)

Pathways:
  Phenylalanine metabolism (map00360)
  Phenylalanine, tyrosine and tryptophan biosynthesis (map00400)
  D-Amino acid metabolism (map00470)
  Tropane, piperidine and pyridine alkaloid biosynthesis (map00960)
  Biosynthesis of plant secondary metabolites (map01060)
  Metabolic pathways (map01100)
  Biosynthesis of secondary metabolites (map01110)
  2-Oxocarboxylic acid metabolism (map01210)
  Biosynthesis of amino acids (map01230)

Modules:
  Phenylalanine biosynthesis, chorismate => phenylpyruvate => phenylalanine (M00024)

Cross-references:
  CAS: 156-06-9
  PubChem: 3466
  KNApSAcK: C00000751
  PDB-CCD: PPY[PDBj]
  NIKKAJI: J11.025F
